Ly86: innate immunity interactions
Curated in InnateDB. Organism: Mus musculus.

Cd180 physically interacts with Ly86 (physical interaction). x-ray crystallography, PMID 21959264; coimmunoprecipitation, PMID 9686597; pull down, PMID 21857663
Complex of 3 interactors (physical association). coimmunoprecipitation, pro-B cell, peripheral blood, PMID 19154986
Ly86 interacts with Irf8 (physical association; Ly86 dna). chromatin immunoprecipitation array, macrophage, ascites, PMID 21731497
Ly86 interacts with Tal1 (physical association; Ly86 dna). chromatin immunoprecipitation assay, hematopoietic progenitor cell, hematopoietic cell line, PMID 19346495